11,20-Dihydroxyferruginol
KEGG compound C21830

[Properties]
  Formula: C20H30O3
  Exact mass: 318.2195
  Mol weight: 318.45

[Reactions]
  11-Hydroxyferruginol + [Reduced NADPH---hemoprotein reductase] + Oxygen <=> 11,20-Dihydroxyferruginol + [Oxidized NADPH---hemoprotein reductase] + H2O (R11987, EC 1.14.14.67)

[Pathways]
  Diterpenoid biosynthesis (map00904)
  Biosynthesis of secondary metabolites (map01110)
